CERS2 galactosylceramide synthesis (Human)
GO-CAM causal activity model. Organism: Homo sapiens.
Gene products: CERS2, DEGS1, KDSR, SPTLC1, SPTLC2, SPTSSA, UGT8

Activities:
1. serine C-palmitoyltransferase activity, enabled by serine palmitoyltransferase complex (made of SPTLC1, SPTLC2, SPTSSA) [direct assay: PMID 19416851]
   palmitoyl-CoA(4-) (located in cytoplasmic side of endoplasmic reticulum membrane) + L-serine zwitterion (located in cytosol (part of cytoplasmic side of endoplasmic reticulum membrane)) => 3-dehydrosphinganinium(1+) (located in cytoplasmic side of endoplasmic reticulum membrane) [PMID 19416851]
   occurs in: cytoplasmic side of endoplasmic reticulum membrane [PMID 19416851]
   part of: ceramide biosynthetic process (part of glycosphingolipid biosynthetic process) [PMID 19416851]
   small-molecule inhibitor (-): N-docosanoylsphingosine (located in cytoplasmic side of endoplasmic reticulum membrane)

2. 3-dehydrosphinganine reductase activity, enabled by KDSR [direct assay: PMID 36170811]
   3-dehydrosphinganinium(1+) (located in cytoplasmic side of endoplasmic reticulum membrane) => sphinganine (located in cytoplasmic side of endoplasmic reticulum membrane) [PMID 36170811]
   occurs in: cytoplasmic side of endoplasmic reticulum membrane [PMID 19416851]
   part of: ceramide biosynthetic process (part of glycosphingolipid biosynthetic process) [PMID 16120614]

3. sphingosine N-acyltransferase activity, enabled by CERS2 [direct assay: PMID 18165233]
   docosanoyl-CoA (located in cytoplasmic side of endoplasmic reticulum membrane) + sphinganine (located in cytoplasmic side of endoplasmic reticulum membrane) => N-docosanoylsphinganine (located in cytoplasmic side of endoplasmic reticulum membrane) [PMID 29632068]
   occurs in: cytoplasmic side of endoplasmic reticulum membrane [PMID 36170811]
   part of: ceramide biosynthetic process (part of glycosphingolipid biosynthetic process) [PMID 36170811]

4. sphingolipid delta-4 desaturase activity, enabled by DEGS1 [mutant phenotype: PMID 30620338]
   N-docosanoylsphinganine (located in cytoplasmic side of endoplasmic reticulum membrane) => N-docosanoylsphingosine (located in cytoplasmic side of endoplasmic reticulum membrane) [PMID 30620338]
   occurs in: cytoplasmic side of endoplasmic reticulum membrane [PMID 16120614]
   part of: ceramide biosynthetic process (part of glycosphingolipid biosynthetic process) [PMID 16120614]

5. N-acylsphingosine galactosyltransferase activity, enabled by UGT8 [sequence similarity: GO_REF:0000024]
   N-docosanoylsphingosine (located in cytoplasmic side of endoplasmic reticulum membrane) => 1-(beta-D-galactosyl)-N-behenoylsphingosine (located in lumenal side of endoplasmic reticulum membrane) [GO_REF:0000024, PMID 34080016]
   occurs in: lumenal side of endoplasmic reticulum membrane [GO_REF:0000024]
   part of: galactosylceramide biosynthetic process (part of glycosphingolipid biosynthetic process) [GO_REF:0000024]